Organism: Homo sapiens
Source: TRRUST v2
Content: regulatory links found by sentence-based text mining and checked by hand

Repressed targets (1):
- TERT (telomerase reverse transcriptase): PMID 19903340

Transcription factor: BMI1 (BMI1 proto-oncogene, polycomb ring finger)
